# purA

Organism: Escherichia coli K-12 MG1655
Source: RegulonDB 14.5
Location: 4404687-4405985, forward strand
Promoter sequences: the transcription start is the capital letter

Genes in order:
1. purA (b4177): adenylosuccinate synthetase

Transcription units:
- purA, from promoter purAp (sigma70), start -23 from purA, sequence ggtcatttttgagtgcaaaaagtgctgtaactctgaaaaagcgatggtagaatccattttTaagcaaacggtgattttgaa; activated by GadE; repressed by PurR-hypoxanthine, MarA. Strong evidence, PMID 3058695, 2404765, 31964733.
